Reaction: L-leucine (MNXM1106761) [side 1] + Na(+) (MNXM27) [side 1] + chloride (MNXM735978) [side 1] = L-leucine (MNXM1106761) [side 2] + Na(+) (MNXM27) [side 2] + chloride (MNXM735978) [side 2]
Mass and charge balanced. Transport between compartments.
Compounds:
- L-leucine (MNXM1106761; chebi:57427), C6H13NO2, charge 0, SMILES CC(C)C[C@H]([NH3+])C(=O)[O-]
- Na(+) (MNXM27; chebi:29101), Na, charge 1, SMILES [Na+]
- chloride (MNXM735978; chebi:17996), Cl, charge -1, SMILES [Cl-]

The same reaction in each source database:
- BiGG: Chloride [cytosol] + L-Leucine [cytosol] + Sodium [cytosol] = Chloride [extracellular] + L-Leucine [extracellular] + Sodium [extracellular]
- VMH: Sodium [extracellular] + Chloride [extracellular] + L-leucine [extracellular] => Sodium [cytosol] + Chloride [cytosol] + L-leucine [cytosol]

Names: Leucine Transport by B0At3

Source identifiers: BiGG LEUB0AT3tc, VMH LEUB0AT3tc
MetaNetX MNXR159164
